Organism: Methanococcus maripaludis (strain C7 / ATCC BAA-1331)

Sub-pathway: UDP from UMP (UMPK route)
Step 1 of 1: Uridylate kinase, gene pyrH (MmarC7_1383), UniProt A6VJ20, EC 2.7.4.22
  UMP + ATP = UDP + ADP [RHEA:24400]
  Regulation: Inhibited by UTP.
  Location: Cytoplasm
  Function: Catalyzes the reversible phosphorylation of UMP to UDP.
  Evidence for the pathway: by sequence model

Pathway: CTP biosynthesis via de novo pathway (pyrimidine metabolism) in Methanococcus maripaludis (strain C7 / ATCC BAA-1331).
